Enpp6, ectonucleotide pyrophosphatase/phosphodiesterase 6 (Mus musculus)
============================================================

Lipid-related gene in the LIPID MAPS Proteome Database (LMP003072). Gene ID 320981. UniProt Q8BGN3.

Synonyms: 4833421B01Rik; B830047L21Rik; D8Ertd514e; E-NPP 6; Npp6
Alternate names: ectonucleotide pyrophosphatase/phosphodiesterase family member 6; NPP-6; E-NPP6; GPC-Cpde; glycerophosphocholine cholinephosphodiesterase; choline-specific glycerophosphodiester phosphodiesterase
Map Location: 8 B1.1 8 26.48 cM
EC Number: 3.1.4.-
Catalytic Activity: A lysophosphatidylcholine + H(2)O = a monoacylglycerol + phosphocholine.
Catalytic Activity: sn-glycero-3-phosphocholine + H(2)O = glycerol + phosphocholine.
Cofactor: Name=a divalent metal cation; Xref=ChEBI:CHEBI:60240; Evidence={ECO:0000250};
Enzyme Regulation: Inhibited by EDTA and EGTA in vitro. {ECO:0000250}.
Function: Choline-specific glycerophosphodiester phosphodiesterase. The preferred substrate may be lysosphingomyelin (By similarity). Hydrolyzes lysophosphatidylcholine (LPC) to form monoacylglycerol and phosphorylcholine but not lysophosphatidic acid, showing it has a lysophospholipase C activity. Has a preference for LPC with short (12:0 and 14:0) or polyunsaturated (18:2 and 20:4) fatty acids. Also hydrolyzes glycerophosphorylcholine and sphingosylphosphorylcholine efficiently. Hydrolyzes the classical substrate for phospholipase C, p-nitrophenyl phosphorylcholine in vitro, while it does not hydrolyze the classical nucleotide phosphodiesterase substrate, p-nitrophenyl thymidine 5'- monophosphate. Does not hydrolyze diacyl phospholipids such as phosphatidylethanolamine, phosphatidylinositol, phosphatidylserine, phosphatidylglycerol and phosphatidic acid (By similarity). {ECO:0000250}.
Similarity: Belongs to the nucleotide pyrophosphatase/phosphodiesterase family. {ECO:0000305}.
Subcellular Location: Cell membrane {ECO:0000250}; Lipid-anchor, GPI-anchor {ECO:0000250}.
Subunit: Homodimer; disulfide-linked. {ECO:0000250}.
Tissue Specificity: Predominantly expressed in kidney with a lesser expression in brain and heart. {ECO:0000269 PubMed:15788404}.
KEGG pathways: Ether lipid metabolism
GO function: glycerophosphocholine cholinephosphodiesterase activity (ISS); glycerophosphodiester phosphodiesterase activity (IDA); phosphoric diester hydrolase activity (ISS)
GO process: choline metabolic process (IDA); lipid catabolic process (IEA); lipid metabolic process (ISS)
GO component: anchored component of membrane (IEA); extracellular vesicular exosome (IEA); plasma membrane (IDA)
Domains: Alkaline phosphatase-like, alpha/beta/alpha; Alkaline-phosphatase-like, core domain; Ectonucleotide pyrophosphatase/phosphodiesterase family; Type I phosphodiesterase/nucleotide pyrophosphatase/phosphate transferase